Batrachotoxins
organism not stated, Comparative Toxicogenomics Database, MeSH D001496

Batrachotoxins binds to protein:
- SCN9A (PMID 21634377)

Interactions in context:
- Tetracaine inhibits the reaction [Batrachotoxins binds to SCN9A protein] (PMID 21634377)
